# O4-succinyl-L-homoserine:hydrogen sulfide S-(3-amino-3-carboxypropyl)transferase
KEGG reaction R01288
Also called: O-succinyl-L-homoserine succinate-lyase (adding hydrogen sulfide)

Equation:
O-Succinyl-L-homoserine + Hydrogen sulfide <=> L-Homocysteine + Succinate

Compounds:
* Succinate (C00042, C4H6O4)
* L-Homocysteine (C00155, C4H9NO2S)
* Hydrogen sulfide (C00283, H2S)
* O-Succinyl-L-homoserine (C01118, C8H13NO6)

Substrate-product pairs:
* Succinate / O-Succinyl-L-homoserine (RC00020)
* L-Homocysteine / Hydrogen sulfide (RC02814)
* L-Homocysteine / O-Succinyl-L-homoserine (RC02848)

Pathways:
* Cysteine and methionine metabolism (map00270)
* Sulfur metabolism (map00920)
* Metabolic pathways (map01100)
* Microbial metabolism in diverse environments (map01120)

Enzymes:
* 4.2.99.10 Transferred to (EC 2.5.1.48)
* (EC 2.5.1.-)

Orthologs:
* cystathionine gamma-synthase (metB, K01739): budding yeast STR2, HSU1, YML082W; Arabidopsis AT1G33320, MTO1; E. coli metB
* O-succinylhomoserine sulfhydrylase (metZ, K10764)

Cross-references:
* RHEA: 27829
